MNXR147384: CoA:apo-[acyl-carrier-protein] pantetheinephosphotransferase

Reaction: adenosine 3',5'-bisphosphate + Acyl-carrier protein = CoA + [Lipoyl-carrier protein]-L-lysine
Not balanced or not checked.
Compounds:
- adenosine 3',5'-bisphosphate (MNXM1103458; chebi:58343), C10H11N5O10P2, charge -4, SMILES NC1=NC=NC2=C1N=CN2[C@@H]1O[C@H](COP(=O)([O-])[O-])[C@@H](OP(=O)([O-])[O-])[C@H]1O
- Acyl-carrier protein (MNXM740694; keggC:C00229), H4S*, charge 0, SMILES [H]S[*]([H])([H])[H]
- CoA (MNXM727276; chebi:57287), C21H32N7O16P3S, charge -4, SMILES CC(C)(COP(=O)([O-])OP(=O)([O-])OC[C@H]1O[C@@H](N2C=NC3=C2N=CN=C3N)[C@H](O)[C@@H]1OP(=O)([O-])[O-])[C@@H](O)C(=O)NCCC(=O)NCCS
- [Lipoyl-carrier protein]-L-lysine (MNXM91491; keggC:C16240), H5N*, charge 0, SMILES [H]N([H])[*]([H])([H])[H]
EC numbers: 2.7.8.-; 2.7.8.7 (holo-[acyl-carrier-protein] synthase)

The same reaction in each source database:
- KEGG R01625 (CoA:apo-[acyl-carrier-protein] pantetheinephosphotransferase): CoA + Apo-[acyl-carrier protein] <=> Adenosine 3',5'-bisphosphate + Acyl-carrier protein
